a beta-D-glucosylceramide(in) = a beta-D-glucosylceramide(out)
Rhea reaction RHEA:77255

Left side:
- a beta-D-glucosylceramide [β-D-glucosylceramide] (inside): CHEBI:83264; formula C10H17NO8R2, charge 0; SMILES *C(=O)N[C@@H](CO[C@@H]1O[C@H](CO)[C@@H](O)[C@H](O)[C@H]1O)[C@@H](*)O
Right side:
- a beta-D-glucosylceramide [β-D-glucosylceramide] (outside): CHEBI:83264; formula C10H17NO8R2, charge 0; SMILES *C(=O)N[C@@H](CO[C@@H]1O[C@H](CO)[C@@H](O)[C@H](O)[C@H]1O)[C@@H](*)O
Reaction SMILES (left to right): *C(=O)N[C@@H](CO[C@@H]1O[C@H](CO)[C@@H](O)[C@H](O)[C@H]1O)[C@@H](*)O>>*C(=O)N[C@@H](CO[C@@H]1O[C@H](CO)[C@@H](O)[C@H](O)[C@H]1O)[C@@H](*)O
Status: approved, transport across a membrane, chemically balanced.
General form of 1 reaction(s):
- a beta-D-glucosyl-(1<->1')-N-acylsphing-4-enine(in) = a beta-D-glucosyl-(1<->1')-N-acylsphing-4-enine(out) (RHEA:77259)

Literature: PMID:23913272, PMID:17687330
